Organism: Homo sapiens

Complexes listed under this subunit:
[this subunit], TARDBP [PDB; PDB:7n9h]
[this subunit], KAT8 x2 [PDB; PDB:5h43]
[this subunit] x2 [PDB; PDB:3wpt, PDB:8fzk, PDB:4e4v]

Subunit: KPNA2